Hrh1 (MGI:MGI:107619)
GO-CAM causal activity model. Organism: Mus musculus.

Annotated activities:
- Hrh1 has calcium ion transmembrane transporter activity [sequence orthology: PMID 10998353]
- Hrh1 acts causally upstream of or within memory [mutant phenotype: PMID 17145090]
- Hrh1 acts causally upstream of or within visual learning [mutant phenotype: PMID 17145090]
- Hrh1 acts causally upstream of or within manganese ion transmembrane transport [sequence orthology: PMID 10998353]
- Hrh1 acts causally upstream of or within regulation of synaptic plasticity [mutant phenotype: PMID 17145090]
- Hrh1 acts causally upstream of or within cellular response to histamine [sequence orthology: PMID 10998353]
- Hrh1 acts causally upstream of or within calcium ion import [sequence orthology: PMID 10998353]